miRNA biogenesis pathway
Exosomal microRNAs
in Periodontitis: From Molecular
Footprints to Clinical Frontiers. Maaz Anwer Memon, et al. ACS Pharmacol Transl Sci. 2026 May 13;9(6). PMC13270370, F2

miRNA biogenesis pathway. miRNA is initially transcribed by RNA polymerase II to form primary miRNA (pri-miRNA), which is processed into pre-miRNA by the microprocessor complex, including Drosha. The precursor miRNA (pre-miRNA) is then exported to the cytoplasm via exportin-5, where it is cleaved by Dicer into a double-stranded miRNA. The double strand associates with the RNA-induced silencing complex (RISC), where the Argonaute protein separates the strands. The mature miRNA strand remains within RISC to regulate target mRNA, while the passenger strand is degraded. Created with BioRender.com
